Pathway figure: Hippo signaling immunomodulatory functions
Paper: The Hippo Pathway: Immunity and Cancer. Zaid Taha, et al. Cancers (Basel). 2018 Apr;10(4):94. PMC5923349, Figure 3
Possible Homo sapiens genes, matched automatically to the figure's text: IRAK1, IRAK4, MYD88, SAV1, MST1, IRF3, SETD7, NLRC4, CXCL2, CXCL1, IL6R

Caption: Overview of Hippo signaling immunomodulatory functions. Hippo pathway components participate in a number of both canonical and non-canonical signaling mechanisms that regulate, or are regulated by, immune responses and immune challenges. (1) Through TLR signaling, different stimuli have been shown to trigger different signal transduction cascades. Gram-positive bacteria have been shown to suppress YAP/TAZ transcriptional activity, which upregulates NFkB transcriptional activity through IkB/cactus and expression of antimicrobial proteins. On the other hand, Mycobcterium tuberculosis (Mtb) pathogenesis is associated with non-canonical MST1-IRF3 signaling to induce an antipathogenic response, independent of LATS1/2 and YAP/TAZ. (2) Inflammation as a result of insults (myocardial infarction, neuronal polyglutamine aggregates, or ischemia) can upregulate YAP/TAZ signaling through a number of mechanisms that are involved in augmenting tissue repair and mitigating deleterious cytotoxic inflammation. (3) Viral infection (herpes simplex virus (HSV-1), Sendai virus (SeV), vesicular stomatitis virus (VSV)) has been associated with both inducing and suppressing antiviral immunity. This mechanism involves suppression of IRF3 signaling by non-canonical MST1 function to dampen type I interferon response, or phosphorylation at Ser403 and degradation of YAP2/4 to relieve YAP-mediated suppression of antiviral response. (4) Salmonella infection has been shown to induce inflammasome assembly through NLRC4 in macrophages. In B cells however, Salmonella infection inhibits YAP/TAZ transcriptional activity, therefore reducing expression of Nod-like receptor C4 (NLRC4) and inhibiting pyroptosis, ultimately enhancing Salmonella survival within B cells. (5) SETD7 suppresses YAP/TAZ function in the midgut. Parasitic infection by helminths has been shown to reduce SETD7 expression, thereby relieving YAP/TAZ inhibition and accelerating enterocyte/enteroblast proliferation to enhance helminthic clearance. Solid lines represent direct interactions. Dotted lines represent mechanisms that are indirect or have not been fully delineated.
